A schematic model of metabolism, autophagy, and epigenetics in HSC-to-MFB transdifferentiation based on evolving research insights
Evolving Insights on Metabolism, Autophagy, and Epigenetics in Liver Myofibroblasts. Zeribe C. Nwosu, et al. Front Physiol. 2016;7:191. PMC4887492, F1

A schematic model of metabolism, autophagy, and epigenetics in HSC-to-MFB transdifferentiation based on evolving research insights. In this model, quiescent HSC exposed to various stimuli transdifferentiate to activated HSC (MFB) and loose lipid droplets (LDs). Prior to or during transdifferentiation, transcription-level alterations modulate the expression of relevant metabolic, autophagy, and epigenetic mediators (?). Epigenetic modifiers (e.g., HDACs, DNMTs, MECP2, etc.) may determine, which transcriptional networks are switched on or off. In the transdifferentiated state, increased glycolysis, pentose phosphate pathway (PPP), and antioxidant system as well as loss of LDs could synergize to sustain energy production (Hernández-Gea et al., ) and provide the metabolite pool for extracellular matrix (ECM) and collagen synthesis (?). In the activated state, MFB may rely on nutrients from accelerated de novo metabolism, microenvironment, or autophagic breakdown of organelles to sustain their function in fibrosis and inflammation, e.g., cytokine production. Microenvironmental factors may signal the end of healing by (a) activating antifibrotic epigenetic modifiers, (b) attenuating transcriptional activators of metabolism and autophagy, or (c) by inducing self-destructive autophagy in MFB (?). LPS, lipopolysaccharides; ?, unknown mechanisms.
